Organism: Homo sapiens

Regulation collected from pathway and interaction resources:
ATR (Serine/threonine-protein kinase ATR) acts on [this gene product] [SPIKE; PMID 18077418]
AR (Androgen receptor) regulates transcription of [this gene product] [HTRIdb; PMID 20610535]
hsa-miR-133a-3p targets the mRNA of [this gene product] [miRTarBase; PMID 24715690]
Binding partners, no direction known: BRIX1 [HPRD, SPIKE; PMID 16169070]; SAE1 [BioGRID, DIP, HINT, HPRD, InnateDB, IntAct, Lit-BM-17, SPIKE; PMID 10187858, 20164921, 10217437, 12941704, 15546615, 15660128, 17353931, 23601649, 26496610, 30514846, 33631934, 33961781, 35271311, 9920803, 21120624, 16189514, 28514442, 31515488]; SERBP1 [BioGRID, HPRD; PMID 16679534]; SUMO1 [DIP, HINT, HuRI, InnateDB, IntAct, LMPID, Lit-BM-17; PMID 20164921, 10217437, 12924945, 14673145, 15660128, 19246003, 21518904, 33631934, 9920803, 10187858, 25416956, 31515488, 32296183, 10961991, 15388847]; UBC [BioGRID, HINT; PMID 28267209, 10217437]; UBE2I [BioGRID, HINT, HPRD, InnateDB, IntAct, SPIKE; PMID 28165030, 12641448, 17353931, 17643372, 18691969, 19250909, 21518904, 23601649, 25412743, 26496610, 31575873, 33961781, 9920803, 16455490, 12764129]

Intercellular roles and location: intracellular, transmembrane

Target: UBA2
Identifier: Q9UBT2
Protein name: SUMO-activating enzyme subunit 2